Type: synthetic organic

Targets:
- β1-adrenoceptor [ADRB1] (antagonist; pKd 10.4; human; PMID 26385885)
- β2-adrenoceptor [ADRB2] (antagonist; pKi 10.4; human; PMID 26385885)

Ligand: 7-methylcyanopindolol